Ly9 (MGI:MGI:96885)
GO-CAM causal activity model. Organism: Mus musculus.

Other statements:
- Ly9 (located in cell surface) [direct assay: PMID 1506686]